# CALD1 (caldesmon 1)

Organism: Gallus gallus
Source: PhosphoSitePlus regulatory sites

Modified sites with a known effect (9):
- Y27 phosphorylation: LEAERLSyQRNDDDE | function: molecular association, regulation | protein binding: SHC1 (induced) | PMID 10559276
- S602 phosphorylation: CFSPKGSsLKIEERA | domain Caldesmon | function: molecular association, regulation | protein binding: ACTB (effect not reported) | PMID 8182108
- S615 phosphorylation: RAEFLNKsAQKSGMK | domain Caldesmon | function: molecular association, regulation | protein binding: ACTB (effect not reported) | PMID 8182108
- T627 phosphorylation: GMKPAHTtAVVSKID | domain Caldesmon | function: molecular association, regulation | protein binding: Caldesmon (disrupted) | note: enhances effect of S672 and S702  phosphorylation to weaken interaction | PMID 20858431
- S631 phosphorylation: AHTTAVVsKIDSRLE | domain Caldesmon | function: molecular association, regulation | protein binding: Caldesmon (disrupted) | note: enhances effect of S672 and S702  phosphorylation to weaken interaction | PMID 20858431
- S635 phosphorylation: AVVSKIDsRLEQYTS | domain Caldesmon | function: molecular association, regulation | protein binding: Caldesmon (disrupted) | note: enhances effect of S672 and S702  phosphorylation to weaken interaction | PMID 20858431
- S642 phosphorylation: SRLEQYTsAVVGNKA | domain Caldesmon | function: molecular association, regulation | protein binding: Caldesmon (disrupted) | note: enhances effect of S672 and S702  phosphorylation to weaken interaction | PMID 20858431
- S672 phosphorylation: EGVRNIKsMWEKGNV | domain Caldesmon | function: molecular association, regulation | protein binding: Calmodulin (disrupted) | PMID 20858431
- S702 phosphorylation: GLKVGVSsRINEWLT | domain Caldesmon | function: molecular association, regulation | protein binding: Calmodulin (disrupted) | PMID 20858431

Protein type: Actin-binding
UniProt: P12957
